Reaction: UDP-2-acetamido-2,6-dideoxy-beta-L-talose (MNXM1100372) = UDP-N-acetyl-beta-L-fucosamine (MNXM1100373)
Mass and charge balanced.
Compounds:
- UDP-2-acetamido-2,6-dideoxy-beta-L-talose (MNXM1100372; chebi:62372), C17H25N3O16P2, charge -2, SMILES CC(=O)N[C@H]1[C@@H](OP(=O)([O-])OP(=O)([O-])OC[C@H]2O[C@@H](N3C=CC(=O)NC3=O)[C@H](O)[C@@H]2O)O[C@@H](C)[C@@H](O)[C@H]1O
- UDP-N-acetyl-beta-L-fucosamine (MNXM1100373; chebi:62241), C17H25N3O16P2, charge -2, SMILES CC(=O)N[C@@H]1[C@@H](OP(=O)([O-])OP(=O)([O-])OC[C@H]2O[C@@H](N3C=CC(=O)NC3=O)[C@H](O)[C@@H]2O)O[C@@H](C)[C@@H](O)[C@H]1O

The same reaction in each source database:
- KEGG: UDP-2-acetamido-2,6-dideoxy-beta-L-talose <=> UDP-N-acetyl-beta-L-fucosamine
- MetaCyc: UDP-N-acetyl-beta-L-pneumosamine => UDP-N-acetyl-beta-L-fucosamine
- Rhea: UDP-2-acetamido-2,6-dideoxy-beta-L-talose = UDP-N-acetyl-beta-L-fucosamine
- ModelSEED: UDP-2-acetamido-2,6-dideoxy-beta-L-talose = UDP-N-acetyl-beta-L-fucosamine

Names: UDP-2-acetamido-2,6-dideoxy-beta-L-talose 2-epimerase; UDP-N-acetyl-L-fucosamine synthase
EC numbers: 5.1.3.28 (UDP-N-acetyl-L-fucosamine synthase)
Source identifiers: KEGG R10676, MetaCyc RXN-14761, Rhea 30839, ModelSEED rxn40418
MetaNetX MNXR113996
